Gene expression profiles of the PI3K-AKT signaling pathway in treated HepG2 cell
Bioinformatics analysis of differentially expressed genes in hepatocellular carcinoma cells exposed to Swertiamarin. Haoran Tang, et al. J Cancer. 2019;10(26):6526-6534. PMC6856900, F4

Gene expression profiles of the PI3K-AKT signaling pathway in treated HepG2 cell. The red and green colors represent the log2(FC) of the corresponding genes.

Possible Homo sapiens genes, matched automatically to the figure's text: MTOR, EIF4EBP1, EIF4E, TSC1, PRKAA1, RHEB, TSC2, EIF4B, STK11, RPTOR, PRKCA, SGK1, NOS3, MAP2K1, ANGPT1, GRB2, SOS1, HRAS, RAF1, IRS1, GYS1, PPP2CA, RAC1, THEM4, MYC, CCND1, CDK2, CSF3R, CSF3, AKT1, PTK2, RBL2, PTEN, YWHAB, FASLG, CRTC2, MAGI1, BCL2L11, PHLPP2, BCL2L1, MTCP1, BAD, BCL2, PIK3CA, LPAR1, ATF4, MCL1, RXRA, NR4A1, CHUK, NFKB1, MYB, MDM2, RPS8, TLR4, PCK2
